pectin degradation locus of Pseudoalteromonas sp. (PUL0135)
===========================================================

Experimentally studied polysaccharide utilization locus (dbCAN-PUL).
Substrate: pectin
Direction: degradation
Organism: Pseudoalteromonas sp.
Genome: MH687413 , 1-27138
Loci: 
Evidence: enzyme activity assay, carbohydrate binding assay
PMID: 30341080
CAZyme families: CE12,CE8,GH105,GH28,GH43_10|CBM91,PL1_2
Paper: Biochemical Reconstruction of a Metabolic Pathway from a Marine Bacterium Reveals Its Mechanism of Pectin Depolymerization. 30341080, Appl Environ Microbiol. 2018 Dec 13;85(1):e02114-18. doi: 10.1128/AEM.02114-18. Print 2019 Jan 1.

Pectin is a complex uronic acid-containing polysaccharide typically found in plant cell walls, though forms of pectin are also found in marine diatoms and seagrasses. Genetic loci that target pectin have recently been identified in two phyla of marine bacteria. These loci appear to encode a pectin saccharification pathway that is distinct from the canonical pathway typically associated with phytopathogenic terrestrial bacteria. However, very few components of the marine pectin metabolism pathway have been experimentally validated. Here, we biochemically reconstructed the pectin saccharification pathway from a marine Pseudoalteromonas sp. in vitro and show that it results in the production of galacturonate and the key metabolic intermediate 5-keto-4-deoxyuronate (DKI). We demonstrate the sequential de-esterification and depolymerization of pectin into oligosaccharides and the synergistic action of glycoside hydrolases (GHs) to fully degrade these oligosaccharides into monosaccharides. Furthermore, we show that this pathway relies on enzymes belonging to GH family 105 to carry out the equivalent chemistry afforded by an exolytic polysaccharide lyase (PL) and KdgF in the canonical pectin pathway. Finally, we synthesize our findings into a model of marine pectin degradation and compare it with the canonical pathway. Our results underline the shifting view of pectin as a solely terrestrial polysaccharide and highlight the importance of marine pectin as a carbon source for suitably adapted marine heterotrophs. This alternate pathway has the potential to be exploited in the growing field of biofuel production from plant waste.IMPORTANCE Marine polysaccharides, found in the cell walls of seaweeds and other marine macrophytes, represent a vast sink of photosynthetically fixed carbon. As such, their breakdown by marine microbes contributes significantly to global carbon cycling. Pectin is an abundant polysaccharide found in the cell walls of terrestrial plants, but it has recently been reported that some marine bacteria possess the genetic capacity to degrade it. In this study, we biochemically characterized seven key enzymes from a marine bacterium that, together, fully degrade the backbone of pectin into its constituent monosaccharides. Our findings highlight the importance of pectin as a marine carbon source available to bacteria that possess this pathway. The characterized enzymes also have the potential to be utilized in the production of biofuels from plant waste.

Genes in order:

CE12, 1-771 (-): CAZyme, CE12
AYK02488.1, 1336-4365 (+): transporter, TC 1.B.14.12.1
AYK02489.1, 4368-4493 (+): hypothetical protein
GH28, 4584-6053 (+): CAZyme, GH28
KdgA, 6068-6697 (+): KdgA
UxaC, 6762-8207 (+): UxaC
GH105A, 8265-10817 (+): CAZyme, GH105
GH105B, 10847-12040 (+): CAZyme, GH105
GH43, 12050-13735 (+): CAZyme, GH43_10 + CBM91
CE10, 13738-14688 (+): CE10
AYK02492.1, 14860-15876 (-): transcription factor, LacI,DBD-SUPERFAMILY + 0036955
DctM, 16140-17441 (-): transporter, TC 2.A.56.1.5
DctQ, 17441-17932 (-): transporter, TC 2.A.56.1.5
SBP, 17939-18937 (-): transporter, TC 2.A.56.1.5
KduI, 18967-19809 (-): KduI
KduD, 19831-20595 (-): KduD
UxaB, 20727-22229 (+): UxaB
UxaA, 22231-23718 (+): UxaA
KdgK, 23719-24669 (+): signal transduction protein, PfkB
CE8, 24762-25718 (+): CAZyme, CE8
PL1, 25735-27138 (+): CAZyme, PL1_2